EC 3.2.1.10: oligo-1,6-glucosidase (BRENDA) (part 4 of 5)
Reaction: Hydrolysis of (1->6)-alpha-D-glucosidic linkages in some oligosaccharides produced from starch and glycogen by EC 3.2.1.1 (alpha-amylase), and in isomaltose

Function:
- catalytic residues are Glu277 and Asp352, isomaltase active site structure, role of the water chains in the active site pocket, the hydrogen bond network in the active site of isomaltase, overview; Saccharomyces cerevisiae [Yamamoto 2010]
- enzyme structure homology modeling, the predicted catalytic triad is comprised by Asp200, Glu257, and Asp327 in Amy112; Alkalihalophilus pseudofirmus [Wang 2017]
- enzyme structure-function analysis, overview; Homo sapiens [Gericke 2017]
- evolution (sequence polymorphisms among the alpha-glucosidase family lead to interesting variability of gene expression patterns and of catalytic efficiencies on different substrates, which altogether account for the absence of functional redundancy for growth on isomaltose); Saccharomyces cerevisiae [Teste 2010]
- evolution (the enzyme belongs to the glycoside hydrolase family 13, GH13); Alkalihalophilus pseudofirmus [Wang 2017]
- evolution (the enzyme belongs to the glycoside hydrolase family 31 (GH31). All GH31 enzymes share a consensus sequence harboring an aspartic acid residue as a catalytic nucleophile); Homo sapiens [Gericke 2017]
- evolution (the enzyme is a member of the alpha-amylase (AmyAC) superfamily of the glycosyl hydrolases (GH) family 13 (GH13), subfamily 31 (GH13_31)); Lactiplantibacillus plantarum subsp. plantarum [Delgado 2017]
- malfunction (reduced or absent enzymatic levels of sucrase-isomaltase (SI) can lead to carbohydrate malabsorption with gastrointestinal symptoms, such as osmotic diarrhea, bloating, flatulence, and vomiting. SI deficiencies can occur primarily as a consequence of mutations in the coding region of the SI gene, referred to as congenital sucrase-isomaltase deficiency (CSID). Deleterious mutations are associated with alterations in the intracellular trafficking, functional deficits, and missorting of SI. Secondary SI deficiencies, on the other hand, arise collaterally to other organ pathologies in the intestine, in which the integrity and/or the normal physiology of the intestinal epithelium is severely affected, for example in intestinal ulcers or infections and inflammatory bowel disease. Inactivation of one subunit of SI by mutagenesis is not paralleled by loss or reduction in the functional capacity of the other); Homo sapiens [Gericke 2017]
- metabolism (expression of the IMAx genes is regulated by carbon sources, putative binding sites of transcriptional regulators, overview. Ima1p isomaltase and Agt1p transporter are essential for isomaltose assimilation); Saccharomyces cerevisiae [Teste 2010]
- metabolism (sucrase-isomaltase (SI) catalyzes the final step of carbohydrate digestion by breaking disaccharides and oligosaccharides to absorbable monosaccharides); Homo sapiens [Gericke 2017]
- physiological function (sucrase-isomaltase (SI, EC 3.2.1.48 and 3.2.1.10) is an intestinal membrane-associated alpha-glucosidase that breaks down di- and oligosaccharides to absorbable monosaccharides. The enzyme has two homologous functional subunits (sucrase and isomaltase) that both belong to the glycoside hydrolase family 31 (GH31) and differ in substrate specificity. Glucose product inhibition regulates the activities of both SI subunits); Homo sapiens [Gericke 2017]

Expression:
- up-regulated (the transcription level of malA is increased 3fold upon the addition of maltose or starch to the medium); Sulfolobus acidocaldarius [Choi 2013]

Localisation:
- brush border (brush-border membrane); Homo sapiens, Zalophus californianus, Oryctolagus cuniculus [Beaulieu 1990, Wacker 1984, Skovbjerg 1979, Quaroni 1974]
- brush border (of the small intestinal absorptive cells of the villus and the crypts); Homo sapiens [Kano 1996]
- brush border (the enzyme is anchored to brush border epithelial cells); Homo sapiens [Eskandari 2011]
- brush border membrane; Homo sapiens [Gericke 2017]
- chloroplast; Pisum sativum [Kakefuda 1986]
- endoplasmic reticulum; Homo sapiens [Proepsting 2003]
- extracellular; Parageobacillus thermoglucosidasius [Suzuki 1979]
- Golgi apparatus; Homo sapiens [Proepsting 2003]
- intracellular; Sulfolobus acidocaldarius [Choi 2013]
- intracellular (no predicted signal peptide is observed, suggesting an intracellular localization for the enzyme); Lactiplantibacillus plantarum subsp. plantarum [Delgado 2017]
- membrane; Sus scrofa, Suncus murinus, Rattus norvegicus, Necturus sp., Homo sapiens [Marshall 1977, Takesue 2001, Toda 2001, Finn 2001, Proepsting 2003]
- membrane (intestinal brush border membrane protein); Homo sapiens [Wetzel 2009]
- membrane (membrane-associated); Homo sapiens [Gericke 2017]
- microvillus; Rattus norvegicus, Anser anser [Hauri 1979, Galand 1990]
- microvillus (microvillus membrane); Mus musculus [Bosse 2007]

Source tissue:
- Caco-2 cell; Homo sapiens [Gu 2006, Gu 2007, Wetzel 2009]
- colon (apical region of normal crypt cells); Homo sapiens [Beaulieu 1990]
- colon (expression is repressed shortly after birth); Homo sapiens [Wiltz 1991]
- colon (polyp); Homo sapiens [Beaulieu 1990]
- colonic adenocarcinoma cell (primary and metastatic); Homo sapiens [Beaulieu 1990, Wiltz 1991]
- commercial preparation (partially purified); Saccharomyces cerevisiae [Lohse 2000]
- culture condition:maltose-grown cell (the transcription level of malA is increased 3fold upon the addition of maltose or starch to the medium. The alpha-glucosidase activity for maltose as a substrate in cell extracts is 11fold higher during growth in YT medium (Brocks mineral salts, 0.1% (w/v) tryptone, and 0.005% (w/v) yeast extract) containing maltose, than during growth on other sugars); Sulfolobus acidocaldarius [Choi 2013]
- culture condition:starch-grown cell (the transcription level of malA is increased 3fold upon the addition of maltose or starch to the medium. The alpha-glucosidase activity for starch as a substrate in cell extracts is 10fold higher during growth in YT medium (Brocks mineral salts, 0.1% (w/v) tryptone, and 0.005% (w/v) yeast extract) containing starch, than during growth on other sugars); Sulfolobus acidocaldarius [Choi 2013]
- epithelial cell; Homo sapiens [Gu 2006, Gu 2007, Eskandari 2011]
- epithelium (airway); Necturus sp. [Finn 2001]
- gall bladder; Necturus sp. [Finn 2001]
- intestine; Suncus murinus, Rattus norvegicus, Sus scrofa, Necturus sp., Homo sapiens, Mus musculus [Takesue 2001, Toda 2001, Hertel 2000, Finn 2001, Proepsting 2003, Gu 2006, Bosse 2007, Gu 2007, Natori 2014]
- jejunum (expression of the sucrase-isomaltase gene is induced in cells transitioning from the crypt to the villus of jejunum); Rattus norvegicus [Suzuki 2008]
- jejunum (jejunal sucrase-isomaltase gene is induced during postnatal development); Rattus norvegicus [Yorita 2009]
- kidney; Anser anser [Galand 1990]
- mucosa; Suncus murinus [Takesue 2001]
- seed; Pisum sativum [Kakefuda 1986]
- seed (germinated); Hordeum vulgare [Lecommandeur 1988]
- small intestine; Rattus norvegicus, Anser anser, Homo sapiens, Zalophus californianus, Callorhinus ursinus, Sus scrofa, Oryctolagus cuniculus [Hauri 1979, Galand 1990, Beaulieu 1990, Kano 1996, Wacker 1984, Marshall 1977, Quaroni 1974, Wu 1992, Broyart 1990, Wiltz 1991, Sim 2010, Jones 2011, Eskandari 2011, Gericke 2017]
- small intestine (ileum); Sus scrofa [Sj๖str๖m 1980]
- small intestine (proximal jejunum and distal ileum); Homo sapiens [Skovbjerg 1979, Asp 1973]
- urinary bladder; Necturus sp. [Finn 2001]

Post-translational modification:
- glycoprotein; Rattus norvegicus, Homo sapiens, Parageobacillus thermoglucosidasius [Hauri 1979, Kano 1996, Suzuki 1979, Proepsting 2003]
- glycoprotein (enzyme, especially the mutant enzyme, contains probably carbohydrates with terminal L-fucose, determined by lectin affinity, overview); Suncus murinus [Takesue 2001]
- proteolytic modification; Rattus norvegicus [Hauri 1979, Broyart 1990]
- proteolytic modification (extracellular proteolysis of single-chain pro-sucrase-isomaltase); Sus scrofa [Sj๖str๖m 1980]
- proteolytic modification (pro-sucrase-isomaltase precursor, complex glycosylated sucrase-isomaltase precursor, high-mannose sucrase-isomaltase precursor); Homo sapiens [Beaulieu 1990, Kano 1996]

Variants:
- congenital enzyme deficient mutant SI shows phenotype II featuring retention of the brush border enzyme in the cis-Golgi, which is blocked by additional mutantion Q1098P, expression of the resulting mutant SIQ/P in the enzyme deficient mutant cell line can partially restore correct folding, competent intracellular transport, and full enzyme activity at 20°C instead of 37°C due to evolved temperature-sensitivity of the mutant; Homo sapiens [Proepsting 2003]
- mutagenesis of the proton donor residues and the nucleophilic catalyst residues in each SI subunit of the enzyme. All of the mutants reveal expression levels and maturation rates comparable with those of the wild-type species and the corresponding nonmutated subunits are functionally active. Inactivation of one subunit of SI by mutagenesis is not paralleled by loss or reduction in the functional capacity of the other; Homo sapiens [Gericke 2017]
- the sucrase-free mutant lacks the entire sucrase domain and 69 amino acids of the C-terminus of isomaltase domain, the isomaltase function is unaffected by the mutation, sucrase function is missing; Suncus murinus [Takesue 2001]
- D1193N (mutation identified in chronic lymphocytic leukemia patient. Mutation is located in the C-terminal sucrase domain and results in a 25% decrease in activity and decrease of complex glycosylated forms of the mature enzyme); Homo sapiens [Rodriguez 2013]
- D1394E (site-directed mutagenesis of a catalytic residue, the mutant shows reduced maltase activity compared to wild-type); Homo sapiens [Gericke 2017]
- D1500E (site-directed mutagenesis of a catalytic residue, the mutant shows reduced maltase activity compared to wild-type); Homo sapiens [Gericke 2017]
- D1500N (site-directed mutagenesis of a catalytic residue, the mutant shows reduced maltase activity compared to wild-type); Homo sapiens [Gericke 2017]
- D1500S (site-directed mutagenesis of a catalytic residue, the mutant shows reduced maltase activity compared to wild-type); Homo sapiens [Gericke 2017]
- D1500Y (site-directed mutagenesis of a catalytic residue, the mutant shows reduced maltase activity compared to wild-type); Homo sapiens [Gericke 2017]
- D199N (site-directed mutagenesis, active site mutant, highly reduced activity compared to the wild-type enzyme); Bacillus cereus [Watanabe 2001]
- D329N (site-directed mutagenesis, active site mutant, catalytically inactive mutant); Bacillus cereus [Watanabe 2001]
- D505E (site-directed mutagenesis of a catalytic residue, the mutant shows reduced maltase activity compared to wild-type); Homo sapiens [Gericke 2017]
- D604E (site-directed mutagenesis of a catalytic residue, the mutant shows reduced maltase activity compared to wild-type); Homo sapiens [Gericke 2017]
- D604N (site-directed mutagenesis of a catalytic residue, the mutant shows reduced maltase activity compared to wild-type); Homo sapiens [Gericke 2017]
- D604S (site-directed mutagenesis of a catalytic residue, the mutant shows reduced maltase activity compared to wild-type); Homo sapiens [Gericke 2017]
- D604Y (site-directed mutagenesis of a catalytic residue, the mutant shows reduced maltase activity compared to wild-type); Homo sapiens [Gericke 2017]
- E255Q (site-directed mutagenesis, active site mutant, highly reduced activity compared to the wild-type enzyme); Bacillus cereus [Watanabe 2001]
- E257A (site-directed mutagenesis, mutation of a catalytic residue, inactive mutant); Alkalihalophilus pseudofirmus [Wang 2017]
- H103N (site-directed mutagenesis, substrate binding mutant, about 50% reduced activity compared to the wild-type enzyme); Bacillus cereus [Watanabe 2001]
- H328N (site-directed mutagenesis, substrate binding mutant, highly reduced activity compared to the wild-type enzyme); Bacillus cereus [Watanabe 2001]
- L240P (similar to wild-type); Saccharomyces cerevisiae [Deng 2014]
- N342T (site-directed mutagenesis, reduced activity with isomaltose, altered substrate specificity); Bacillus sp. (in: Bacteria) [Noguchi 2003]
- P273G (site-directed mutagenesis, increased activity with trehalose, reduced activity with isomaltose, altered substrate specificity); Bacillus sp. (in: Bacteria) [Noguchi 2003]
- P273G/N342T (site-directed mutagenesis, reduced activity with isomaltose, altered substrate specificity); Bacillus sp. (in: Bacteria) [Noguchi 2003]
- Q1098P (congenital enzyme deficiency causes phenotype II featuring retention of the brush border enzyme in the cis-Golgi, which is blocked by additional mutantion Q1098P, expression of the resulting mutant SIQ/P in the enzyme deficient mutant cell line can partially restore correct folding, competent intracellular transport, and full enzyme activity at 20°C instead of 37°C due to evolved temperature-sensitivity of the mutant); Homo sapiens [Proepsting 2003]
- R279Q (displays substrate specificities and specific activities close to those of isoform Ima2); Saccharomyces cerevisiae [Deng 2014]
- R91T (mutation identified in chronic lymphocytic leukemia patient. Mutation is inserted in a trefoil motif situated N-terminal to the isomaltase domain and results in a 75% decrease in activity and decrease of complex glycosylated forms of the mature enzyme); Homo sapiens [Rodriguez 2013]
- T1680I (mutation identified in chronic lymphocytic leukemia patient. Mutation is located in the C-terminal sucrase domain, leads to decrease of complex glycosylated forms of the mature enzyme); Homo sapiens [Rodriguez 2013]
- W1493C (mutation identified in chronic lymphocytic leukemia patient. Mutation is located in the C-terminal sucrase domain with almost complete loss of activity and decrease of complex glycosylated forms of the mature enzyme); Homo sapiens [Rodriguez 2013]

Subunits:
- amino acid sequence and tertiary structure analysis; Bacillus cereus, Weizmannia coagulans, Bacillus sp. (in: Bacteria), Erwinia rhapontici, Parageobacillus thermoglucosidasius, Bacillus flavocaldarius, Bacillus subtilis [Oslancova 2002]
- isomaltase contains three domains, namely, A, B, and C. Domain A consists of the (b eta?alpha)8-barrel common to glycoside hydrolase family 13. However, the folding of domain C is rarely seen in other glycoside hydrolase family 13 enzymes; Saccharomyces cerevisiae [Yamamoto 2010]
- tertiary structure prediction of MalL from Lactobacillus plantarum LL441; Lactiplantibacillus plantarum subsp. plantarum [Delgado 2017]
- x * 66000; Parageobacillus thermoglucosidasius [Watanabe 2002]
- x * 66310, sequence calculation, x * 68000, recombinant His-tagged enzyme, SDS-PAGE; Lactiplantibacillus plantarum subsp. plantarum [Delgado 2017]
- dimer (1 * 106000, isomaltase subunit of the wild-type enzyme, + 1 * 115000, sucrase subunit of the wild-type enzyme, SDS-PAGE); Suncus murinus [Takesue 2001]
- dodecamer (12 * 72000, SDS-PAGE); Sulfolobus acidocaldarius [Choi 2013]
- dodecamer (12 * 73000, calculated from sequence); Sulfolobus acidocaldarius [Choi 2013]
- monomer (1 * 103000, mutant sucrase-free isomaltase, SDS-PAGE); Suncus murinus [Takesue 2001]
- monomer (1 * 245000, SDS-PAGE); Zalophus californianus [Wacker 1984]
- monomer (1 * 71000, SDS-PAGE, 1 * 72138, recombinant fusion protein, amino acid sequence calculation); Bifidobacterium adolescentis [van den Broek 2003]

Molecular weight:
- 100000 Da (SDS-PAGE); Homo sapiens [Sim 2010]
- 102000 Da (SDS-PAGE); Hordeum vulgare [Lecommandeur 1988]
- 103000 Da (1 * 103000, mutant sucrase-free isomaltase, SDS-PAGE); Suncus murinus [Takesue 2001]
- 106000 Da (1 * 106000, isomaltase subunit of the wild-type enzyme, + 1 * 115000, sucrase subunit of the wild-type enzyme, SDS-PAGE); Suncus murinus [Takesue 2001]
- 115000 Da (1 * 106000, isomaltase subunit of the wild-type enzyme, + 1 * 115000, sucrase subunit of the wild-type enzyme, SDS-PAGE); Suncus murinus [Takesue 2001]
- 130000 Da (SDS-PAGE); Homo sapiens [Kano 1996]
- 140000-150000 Da (SDS-PAGE, intact pancreatic duct, 2 polypeptide chains, 140000 + 150000); Sus scrofa [Sj๖str๖m 1980]
- 148000 Da (isomaltase in adult jejunum, SDS-PAGE); Homo sapiens [Beaulieu 1990]
- 150000 Da (isomaltase in adult colon, SDS-PAGE); Homo sapiens [Beaulieu 1990]
- 150000 Da (isomaltase in ileum, SDS-PAGE); Sus scrofa [Sj๖str๖m 1980]
- 200000 Da; Necturus sp. [Finn 2001]
- 245000 Da (SDS-PAGE); Zalophus californianus [Wacker 1984]
- 260000 Da (SDS-PAGE, pancreas disconnected from duodenum, single polypeptide chain); Sus scrofa [Sj๖str๖m 1980]
- 30000-33000 Da (SDS-PAGE, gel filtration); Thermoanaerobium sp. [Plant 1988]
- 60000-62000 Da; Weizmannia coagulans, Parageobacillus thermoglucosidasius, Bacillus flavocaldarius [Suzuki 1987]
- 60000-62000 Da (SDS-PAGE); Bacillus cereus, Bacillus thermoamyloliquefaciens KP1071, Bacillus sp. F5 [Suzuki 1987, Suzuki 1982a, Yamamoto 1990]
- 60000-62000 Da (gel filtration); Bacillus thermoamyloliquefaciens KP1071 [Suzuki 1987]
- 63000 Da (Sepharyl S-200 gel filtration); Bacillus sp. F5 [Yamamoto 1990]
- 66000 Da (x * 66000); Parageobacillus thermoglucosidasius [Watanabe 2002]
- 68000 Da (gel filtration); Bifidobacterium adolescentis [van den Broek 2003]
- 68220 Da (calculated); Bifidobacterium breve [Pokusaeva 2009]
- 68320 Da (calculated); Bifidobacterium breve [Pokusaeva 2009]
- 68500 Da (gel filtration); Saccharomyces cerevisiae [Khan 1967]
- 70000 Da (SDS-PAGE); Bifidobacterium breve [Pokusaeva 2009]
- 71000 Da (1 * 71000, SDS-PAGE, 1 * 72138, recombinant fusion protein, amino acid sequence calculation); Bifidobacterium adolescentis [van den Broek 2003]
- 72000 Da (12 * 72000, SDS-PAGE); Sulfolobus acidocaldarius [Choi 2013]
- 72138 Da (1 * 71000, SDS-PAGE, 1 * 72138, recombinant fusion protein, amino acid sequence calculation); Bifidobacterium adolescentis [van den Broek 2003]
- 73000 Da (12 * 73000, calculated from sequence); Sulfolobus acidocaldarius [Choi 2013]
- 914000 Da (gel filtration); Sulfolobus acidocaldarius [Choi 2013]

pH optimum:
- 5-6 (recombinant His-tagged enzyme); Lactiplantibacillus plantarum subsp. plantarum [Delgado 2017]
- 5-6.4; Zalophus californianus [Wacker 1984]
- 5.2; Weizmannia coagulans [Suzuki 1986]
- 5.5; Bifidobacterium breve [Pokusaeva 2009]
- 5.9; Bacillus thermoamyloliquefaciens KP1071 [Suzuki 1987]
- 6-6.5 (at 45°C, isomaltose as substrate); Bacillus sp. F5 [Yamamoto 1990]
- 6.2 (assay at); Homo sapiens [Gericke 2017]
- 6.6; Bifidobacterium adolescentis [van den Broek 2003]
- 6.7; Bacillus cereus [Suzuki 1982a]
- 6.8; Parageobacillus thermoglucosidasius, Oryctolagus cuniculus [Watanabe 1989, Quaroni 1974]
- 6.8 (assay at); Parageobacillus thermoglucosidasius, Saccharomyces cerevisiae [Watanabe 2002, Frandsen 2002, Teste 2010]
- 7; Saccharomyces cerevisiae, Alkalihalophilus pseudofirmus [Deng 2014, Wang 2017]
- 7 (assay at); Bacillus cereus, Saccharomyces cerevisiae [Watanabe 2001, Yamamoto 2010]
- 7 (p-nitrophenyl-alpha-D-glucopyranoside as substrate); Bacillus subtilis [Schönert 1998]
- 7-7.5; Saccharomyces cerevisiae [Khan 1967]
- 7.2 (assay at); Bacillus sp. (in: Bacteria) [Noguchi 2003]
- 7.6; Saccharomyces cerevisiae [Deng 2014]
- 8; Saccharomyces cerevisiae [Deng 2014]

References:
[Hauri 1979] Hauri, H.P.; Quaroni, A.; Isselbacher, K.J. Biogenesis of intestinal plasma membrane: posttranslational route and cleavage of sucrase-isomaltase (1979), Proc. Natl. Acad. Sci. USA, 76, 5183-5186.
[Sj๖str๖m 1980] Sj๖str๖m, H.; Noren, O.; Christiansen, L.; Wacker, H.; Semenza, G. A fully active, two-active-site, single-chain sucrase-isomaltase from pig small intestine. Implications for the biosynthesis of a mammalian integral stalked membrane protein (1980), J. Biol. Chem., 255, 11332-11338.
[Galand 1990] Galand, G. First purification and characterization of a sucrase-isomaltase from goose kidney microvillous membrane (1990), Biochim. Biophys. Acta, 1033, 35-40.
[Beaulieu 1990] Beaulieu, J.F.; Weiser, M.M.; Herrera, L.; Quaroni, A. Detection and characterization of sucrase-isomaltase in adult human colon and in colonic polyps (1990), Gastroenterology, 98, 1467-1477.
[Kano 1996] Kano, T.; Usami, Y.; Adachi, T.; Tatematsu, M.; Hirano, K. Inhibition of purified human sucrase and isomaltase by ethanolamine derivatives (1996), Biol. Pharm. Bull., 19, 341-344.
[Schönert 1998] Schönert, S.; Buder, T.; Dahl, M.K. Identification and enzymatic characterization of the maltose-inducible alpha-glucosidase MalL (sucrase-isomaltase-maltase) of Bacillus subtilis (1998), J. Bacteriol., 180, 2574-2578.
[Watanabe 1989] Watanabe, K.; Iha, H.; Ohashi, A.; Suzuki, Y. Cloning and expression in Escherichia coli of an extremely thermostable oligo-1,6-glucosidase gene from Bacillus thermoglucosidasius (1989), J. Bacteriol., 171, 1219-1222.
[Plant 1988] Plant, A.R.; Parratt, S.; Daniel, R.M.; Morgan, H.W. A cell-associated oligo-1,6-alpha-glucosidase from an extremely thermophilic anaerobic bacterium, Thermoanaerobium Tok6-B1 (1988), Biochem. J., 255, 865-868.
[Lecommandeur 1988] Lecommandeur, D.; MacGregor, A.W.; Daussant, J. Purification of germinated barley alpha-amylase isoenzymes and limit dextrinase by chromatofocusing and affinity chromatography (1988), J. Chromatogr., 441, 436-442.
[Suzuki 1987] Suzuki, Y.; Oishi, K.; Nakano, H.; Nagayama, T. A strong correlation between the increase in number of proline residues and the rise in thermostability of five Bacillus oligo-1,6-glucosidases (1987), Appl. Microbiol. Biotechnol., 26, 546-551.
[Kakefuda 1986] Kakefuda, G.; Duke, S.H.; Hostak, M.S. Chloroplast and extrachloroplast starch-degrading enzymes in Pisum sativum L. (1986), Planta, 168, 175-182.
[Suzuki 1986] Suzuki, Y.; Tomura, Y. Purification and characterization of Bacillus coagulans oligo-1,6-glucosidase (1986), Eur. J. Biochem., 158, 77-83.
[Wacker 1984] Wacker, H.; Aggeler, R.; Kretchmer, N.; O'Neill, B.; Takesue, Y.; Semenza, G. A two-active site one-polypeptide enzyme: the isomaltase from sea lion small intestinal brush-border membrane. Its possible phylogenetic relationship with sucrase-isomaltase (1984), J. Biol. Chem., 259, 4878-4884.
[Suzuki 1982a] Suzuki, Y.; Aoki, R.; Hayashi, H. Assignment of a p-nitrophenyl-alpha-D-glucopyranoside hydrolyzing alpha-glucosidase of Bacillus cereus ATCC 7064 to an exo-oligo-1,6-glucosidase (1982), Biochim. Biophys. Acta, 704, 476-483.
[Skovbjerg 1979] Skovbjerg, H.; Sjoestroem, H.; Noren, O. Does sucrase-isomaltase always exist as a complex in human intestine? (1979), FEBS Lett., 108, 399-402.
[Suzuki 1979] Suzuki, Y.; Ueda, Y.; Nakamura, N.; Abe, S. Hydrolysis of low molecular weight isomaltosaccharides by a p-nitrophenyl-alpha-D-glucopyranoside-hydrolyzing alpha-glucosidase from a thermophile, Bacillus thermoglucosidius KP 1006 (1979), Biochim. Biophys. Acta, 566, 62-66.
[Marshall 1977] Marshall, J.J.; Sturgeon, C.M.; Whelan, W.J. Solubilization of porcine intestinal alpha-glucosidases and evidence for the separate identities of isomaltase and limit dextrinase (1977), Anal. Biochem., 82, 435-444.
[Quaroni 1974] Quaroni, A.; Gershon, E.; Semenza, G. Affinity labeling of the active sites in the sucrase-isomaltase complex from small intestine (1974), J. Biol. Chem., 249, 6424-6433.
[Asp 1973] Asp, N.G.; Dahlqvist, A. Separation of human small-intestinal sucrase from isomaltase (1973), FEBS Lett., 35, 303-305.
[Yamamoto 1990] Yamamoto, M.; Horikoshi, K. Purification and properties of an oligo-1,6-glucosidase from alkalophilic Bacillus species (1990), Carbohydr. Res., 197, 227-235.
[Wu 1992] Wu, G.D.; Wang, W.; Traber, P.G. Isolation and characterization of the human sucrase-isomaltase gene and demonstration of intestine-specific transcriptional elements (1992), J. Biol. Chem., 267, 7863-7870.
[Broyart 1990] Broyart, J.P.; Hugot, J.P.; Perret, C.; Porteu, A. Molecular cloning and characterization of a rat intestinal sucrase-isomaltase cDNA. Regulation of sucrase-isomaltase gene expression by sucrose feeding (1990), Biochim. Biophys. Acta, 1087, 61-67.
[Wiltz 1991] Wiltz, O.; O'Hara, C.J.; Steele, G.D.; Mercurio, A.M. Expression of enzymatically active sucrase-isomaltase is a ubiquitous property of colon adenocarcinomas (1991), Gastroenterology, 100, 1266-1278.
[Khan 1967] Khan, N.A.; Eaton, N.R. Purification and characterization of maltase and alpha-methyl glucosidase from yeast (1967), Biochim. Biophys. Acta, 146, 173-180.
[van den Broek 2003] van den Broek, L.A.M.; Struijs, K.; Verdoes, J.C.; Beldman, G.; Voragen, A.G.J. Cloning and characterization of two alpha-glucosidases from Bifidobacterium adolescentis DSM20083 (2003), Appl. Microbiol. Biotechnol., 61, 55-60.
[Lohse 2000] Lohse, A.; Hardlei, T.; Jensen, A.; Plesner, I.W.; Bols, M. Investigation of the slow inhibition of almond beta-glucosidase and yeast isomaltase by 1-azasugar inhibitors: evidence for the 'direct binding' model (2000), Biochem. J., 349, 211-215.
[Takesue 2001] Takesue, Y.; Yokota, K.; Oda, S.; Takesue, S. Comparison of sucrase-free isomaltase with sucrase-isomaltase purified from the house musk shrew Suncus murinus (2001), Biochim. Biophys. Acta, 1544, 341-349.
[Watanabe 2001] Watanabe, K.; Miyake, K.; Suzuki, Y. Identification of catalytic and substrate-binding site residues in Bacillus cereus ATCC7064 oligo-1,6-glucosidase (2001), Biosci. Biotechnol. Biochem., 65, 2058-2064.
[Toda 2001] Toda, M.; Kawabata, J.; Kasai, T. Inhibitory effects of ellagi- and gallotannins on rat intestinal alpha-glucosidase complexes (2001), Biosci. Biotechnol. Biochem., 65, 542-547.
[Watanabe 2002] Watanabe, K.; Fujiwara, H.; Inui, K.; Suzuki, Y. Oligo-1,6-glucosidase from a thermophile, Bacillus thermoglucosidasius KP1006, was efficiently produced by combinatorial expression of GroEL in Escherichia coli (2002), Biotechnol. Appl. Biochem., 35, 35-43.
[Hertel 2000] Hertel, S.; Heinz, F.; Vogel, M. Hydrolysis of low-molecular-weight oligosaccharides and oligosaccharide alditols by pig intestinal sucrase/isomaltase and glucosidase/maltase (2000), Carbohydr. Res., 326, 264-276.
[Oslancova 2002] Oslancova, A.; Janecek, A. Oligo-1,6-glucosidase and neopullulanase enzyme subfamilies from the alpha-amylase family defined by the fifth conserved sequence region (2002), Cell. Mol. Life Sci., 59, 1945-1959.
[Frandsen 2002] Frandsen, T.P.; Palcic, M.M.; Svensson, B. Substrate recognition by three family 13 yeast alpha-glucosidases. Evaluation of deoxygenated and conformationally biased isomaltosides (2002), Eur. J. Biochem., 269, 728-734.
[Finn 2001] Finn, A.L.; Kuzhikandathil, E.V.; Oxford, G.S.; Itoh-Lindstrom, Y. Sucrase-isomaltase is an adenosine 3',5'-cyclic monophosphate-dependent epithelial chloride channel (2001), Gastroenterology, 120, 117-125.
[Noguchi 2003] Noguchi, A.; Yano, M.; Ohshima, Y.; Hemmi, H.; Inohara-ochiai, M.; Okada, M.; Min, K.s.; Nakayama, T.; Nishino, T. Deciphering the molecular basis of the broad substrate specificity of alpha-glucosidase from Bacillus sp. SAM1606 (2003), J. Biochem., 134, 543-550.
[Proepsting 2003] Proepsting, M.J.; Jacob, R.; Naim, H.Y. A glutamine to proline exchange at amino acid residue 1098 in sucrase causes a temperature-sensitive arrest of sucrase-isomaltase in the endoplasmic reticulum and cis-Golgi (2003), J. Biol. Chem., 278, 16310-16314.
[Gu 2006] Gu, N.; Adachi, T.; Takeda, J.; Aoki, N.; Tsujimoto, G.; Ishihara, A.; Tsuda, K.; Yasuda, K. Sucrase-isomaltase gene expression is inhibited by mutant hepatocyte nuclear factor (HNF)-1alpha and mutant HNF-1beta in Caco-2 cells (2006), J. Nutr. Sci. Vitaminol., 52, 105-112.
[Bosse 2007] Bosse, T.; Fialkovich, J.J.; Piaseckyj, C.M.; Beuling, E.; Broekman, H.; Grand, R.J.; Montgomery, R.K.; Krasinski, S.D. Gata4 and Hnf1alpha are partially required for the expression of specific intestinal genes during development (2007), Am. J. Physiol. Gastrointest. Liver Physiol., 292, G1302-G1314.
[Gu 2007] Gu, N.; Adachi, T.; Matsunaga, T.; Tsujimoto, G.; Ishihara, A.; Yasuda, K.; Tsuda, K. HNF-1alpha participates in glucose regulation of sucrase-isomaltase gene expression in epithelial intestinal cells (2007), Biochem. Biophys. Res. Commun., 353, 617-622.
[Suzuki 2008] Suzuki, T.; Mochizuki, K.; Goda, T. Histone H3 modifications and Cdx-2 binding to the sucrase-isomaltase (SI) gene is involved in induction of the gene in the transition from the crypt to villus in the small intestine of rats (2008), Biochem. Biophys. Res. Commun., 369, 788-793.
[Pokusaeva 2009] Pokusaeva, K.; OConnell-Motherway, M.; Zomer, A.; Fitzgerald, G.F.; van Sinderen, D. Characterization of two novel alpha-glucosidases from Bifidobacterium breve UCC2003 (2009), Appl. Environ. Microbiol., 75, 1135-1143.
[Yorita 2009] Yorita, S.; Mochizuki, K.; Goda, T. Induction of histone acetylation on the sucrase-isomaltase gene in the postnatal rat jejunum (2009), Biosci. Biotechnol. Biochem., 73, 933-935.
[Wetzel 2009] Wetzel, G.; Heine, M.; Rohwedder, A.; Naim, H.Y. Impact of glycosylation and detergent-resistant membranes on the function of intestinal sucrase-isomaltase (2009), Biol. Chem., 390, 545-549.
[Sim 2010] Sim, L.; Willemsma, C.; Mohan, S.; Naim, H.Y.; Pinto, B.M.; Rose, D.R. Structural basis for substrate selectivity in human maltase-glucoamylase and sucrase-isomaltase N-terminal domains (2010), J. Biol. Chem., 285, 17763-17770.
[Jones 2011] Jones, K.; Sim, L.; Mohan, S.; Kumarasamy, J.; Liu, H.; Avery, S.; Naim, H.Y.; Quezada-Calvillo, R.; Nichols, B.L.; Pinto, B.M.; Rose, D.R. Mapping the intestinal alpha-glucogenic enzyme specificities of starch digesting maltase-glucoamylase and sucrase-isomaltase (2011), Bioorg. Med. Chem., 19, 3929-3934.
[Eskandari 2011] Eskandari, R.; Jones, K.; Rose, D.R.; Pinto, B.M. Selectivity of 3-O-methylponkoranol for inhibition of N- and C-terminal maltase glucoamylase and sucrase isomaltase, potential therapeutics for digestive disorders or their sequelae (2011), Bioorg. Med. Chem. Lett., 21, 6491-6494.
[Yamamoto 2010] Yamamoto, K.; Miyake, H.; Kusunoki, M.; Osaki, S. Crystal structures of isomaltase from Saccharomyces cerevisiae and in complex with its competitive inhibitor maltose (2010), FEBS J., 277, 4205-4214.
[Teste 2010] Teste, M.A.; Francois, J.M.; Parrou, J.L. Characterization of a new multigene family encoding isomaltases in the yeast Saccharomyces cerevisiae, the IMA family (2010), J. Biol. Chem., 285, 26815-26824.
[Choi 2013] Choi, K.H.; Hwang, S.; Cha, J. Identification and characterization of MalA in the maltose/maltodextrin operon of Sulfolobus acidocaldarius DSM639 (2013), J. Bacteriol., 195, 1789-1799.
[Natori 2014] Natori, Y.; Sakuma, T.; Yoshimura, Y.; Kinami, K.; Hirokami, Y.; Sato, K.; Adachi, I.; Kato, A.; Takahata, H. Synthesis and biological evaluation of alpha-1-C-4'-arylbutyl-L-arabinoiminofuranoses, a new class of alpha-glucosidase inhibitors (2014), Bioorg. Med. Chem. Lett., 24, 3298-3301.
[Deng 2014] Deng, X.; Petitjean, M.; Teste, M.; Kooli, W.; Tranier, S.; Francois, J.; Parrou, J. Similarities and differences in the biochemical and enzymological properties of the four isomaltases from Saccharomyces cerevisiae (2014), FEBS Open Bio, 4, 200-212.
[Rodriguez 2013] Rodriguez, D.; Ramsay, A.J.; Quesada, V.; Garabaya, C.; Campo, E.; Freije, J.M.; Lopez-Otin, C. Functional analysis of sucrase-isomaltase mutations from chronic lymphocytic leukemia patients (2013), Hum. Mol. Genet., 22, 2273-2282.
[Wang 2017] Wang, S.; Wang, Q.; Zhou, Y.; Lu, Z.; Zhang, G.; Ma, Y. A new GH13 alpha-glucosidase from alkaliphilic Bacillus pseudofirmus 703 with both exo-alpha-1, 4-glucosidase and oligo-1, 6-glucosidase activities toward amylopectin (2017), Int. J. Biol. Macromol., 101, 973-982 .
[Delgado 2017] Delgado, S.; Florez, A.B.; Guadamuro, L.; Mayo, B. Genetic and biochemical characterization of an oligo-alpha-1,6-glucosidase from Lactobacillus plantarum (2017), Int. J. Food Microbiol., 246, 32-39 .
[Gericke 2017] Gericke, B.; Schecker, N.; Amiri, M.; Naim, H.Y. Structure-function analysis of human sucrase-isomaltase identifies key residues required for catalytic activity (2017), J. Biol. Chem., 292, 11070-11078 .